Cd34
Organism: Mus musculus
Protein name: Hematopoietic progenitor cell antigen CD34

Receptors in cell-cell communication lists:
1. Sell (L-selectin): listed by Baccin 2020, Cain 2020, CellTalkDB, ConnectomeDB2025, LIANA mouse consensus, NicheNet v1, OmniPath ligrecextra, Skelly 2018; stimulation; membrane ligand; curators' verdict: correct; PMID 9498065, 7692600, 8977216, 12889478, 35922511
2. Selp (P-selectin): listed by Baccin 2020, Cain 2020, CellChatDB v2, ConnectomeDB2025, LIANA mouse consensus, OmniPath ligrecextra, Skelly 2018; CD34 signalling; cell-cell contact; inferred from the human pair; membrane ligand; curators' verdict: correct; PMID 18606703, 29296932
3. Sele (E-selectin): listed by ConnectomeDB2025; inferred from the human pair; PMID 29296932